Tyrosine-protein kinase HCK (gene HCK, UniProt P08631, HMDBP01256, locus 20q11-q12); also called Hemopoietic cell kinase, p59-HCK/p60-HCK

Organism: Homo sapiens
Type: enzyme
EC: 2.7.10.2
Location: Lipid-anchor; Cytoplasm; Isoform p60-HCK:Membrane
General function: Involved in protein kinase activity
Specific function: May serve as part of a signaling pathway coupling the Fc receptor to the activation of the respiratory burst. May also contribute to neutrophil migration and may regulate the degranulation process of neutrophils
Domains: SH2 (PF00017), SH3_1 (PF00018), Pkinase_Tyr (PF07714)

Associated metabolites
Adenosine triphosphate; ADP

Gene Ontology
Component: membrane; cell part
Function: catalytic activity; protein tyrosine kinase activity; protein kinase activity; non-membrane spanning protein tyrosine kinase activity; purine nucleoside binding; binding; transferase activity; transferase activity, transferring phosphorus-containing groups; kinase activity; nucleoside binding; adenyl nucleotide binding; adenyl ribonucleotide binding; atp binding; protein binding
Process: metabolic process; phosphorylation; phosphate metabolic process; phosphorus metabolic process; cellular metabolic process; protein amino acid phosphorylation

References
PMID 14702039, PMID 15489334, PMID 19369195, PMID 17081983, PMID 18088087, PMID 11780052, PMID 18083107, PMID 11518702, PMID 17344846, PMID 3496523, PMID 3453117, PMID 1875927, PMID 1572549, PMID 7791757, PMID 9218412, PMID 11278465, PMID 19718658, PMID 9024658, PMID 9778343, PMID 9571048, PMID 9109402